# KojR - Chloroflexia

Organism: Chloroflexia
Source: RegPrecise 3
Regulator type: Transcription factor
Regulation mode: repressor
Genomes: Chloroflexus aggregans DSM 9485 (6 genes); Chloroflexus sp. Y-400-fl (6 genes)
Most common sites: TTAAGCGAACGTTCGCTTTT, TAAGGCGAACGTTCGCCCTA, AAAAGTGACCGTCCGCTTGT, CCAGGCGAACGTTCGCTTTT, AAAAGCGAACGTTCGCCTAG

Regulated gene orthologs, most conserved first:
- kojR (Predicted transcriptional regulator for kojibiose utilization, LacI family): 2 of 2 genomes (Cagg_2268, Chy400_2182)
- kojE (Kojibiose ABC transporter, substrate-binding protein): 2 of 2 genomes (Cagg_2267, Chy400_2181)
- kojF (Kojibiose ABC transporter, permease protein 1): 2 of 2 genomes (Cagg_2266, Chy400_2180)
- kojG (Kojibiose ABC transporter, permease protein 2): 2 of 2 genomes (Cagg_2265, Chy400_2179)
- kojP (Kojibiose phosphorylase (EC 2.4.1.230)): 2 of 2 genomes (Cagg_2264, Chy400_2178)
- pgmB (Beta-phosphoglucomutase (EC 5.4.2.6)): 2 of 2 genomes (Cagg_2263, Chy400_2177)

Biological process: Kojibiose utilization
Effector: Kojibiose
Regulator family: LacI
